Sae1: innate immunity interactions
Curated in InnateDB. Organism: Mus musculus.

- Complex of 291 interactors (physical association; G3bp1 rna, Mug1 rna, Sepsecs rna, Kif24 rna, Rtn3 rna, Tmem210 rna, Bpifb5 rna, Bcas1 rna, Mamld1 rna, 4933411K16Rik rna, Mfge8 rna, Tead3 rna, Cope rna, P4htm rna, Dnttip1 rna, Rab11fip2 rna, Dnajc10 rna, Src rna, Fbxo28 rna, Fstl4 rna, Mrpl15 rna, Zc3h10 rna, Mob3b rna, Mt4 rna, Bdkrb1 rna, Hmox1 rna, 6030452D12Rik rna, Ubr3 rna, Ikbke rna, Ctnna1 rna, Dcaf7 rna, Kndc1 rna, Camk1g rna, Dcaf5 rna, Hira rna, Ranbp2 rna, Kpnb1 rna, Mink1 rna, BC025446 rna, 1700019G17Rik rna, Ddx17 rna, Taar9 rna, Pgf rna, Mapk8ip2 rna, Rps2 rna, Slc25a4 rna, Chid1 rna, Slc25a1 rna, Pycrl rna, Tmprss3 rna, Gm6460 rna, Draxin rna, Tnxb rna, Fus rna, Rangap1 rna, Stk17b rna, Gtpbp6 rna, Fgfr4 rna, Miox rna, 2310061C15Rik rna, Tnrc6c rna, Nlrc5 rna, Epn1 rna, Dlst rna, Neu1 rna, Asb13 rna, Rere rna, Luc7l2 rna, Srsf1 rna, Ccnc rna, Ebf4 rna, Chd4 rna, Mknk2 rna, Hadh rna, Scarf2 rna, 2310036O22Rik rna, Acsf2 rna, Cxcr4 rna, Ddi2 rna, Mtch2 rna, Zfp692 rna, Ifngr2 rna, March6 rna, Rundc3a rna, Snhg3 rna, Kpna2 rna, Sox15 rna, BC005537 rna, Hdac10 rna, Pcsk7 rna, Npm3 rna, Pfkl rna, Gabarap rna, Serpina10 rna, Ddx51 rna, Sdk2 rna, Csnk1g2 rna, Pi4ka rna, Rnf115 rna, Sumo3 rna, Gnpat rna, Masp2 rna, Tbrg4 rna, Vamp2 rna, Sdf2l1 rna, Alg9 rna, Cth rna, Parvg rna, Tssk5 rna, Sh3rf1 rna, Zranb2 rna, Sec24c rna, Recql5 rna, Psmd6 rna, Parl rna, Rsl24d1 rna, Rnf5 rna, Mdn1 rna, Rab4b rna, Rexo1 rna, Thumpd3 rna, Atp13a2 rna, Pou2af1 rna, Timm23 rna, Chd3 rna, Tmbim6 rna, Ifrd2 rna, Srsf5 rna, Gnas rna, Smg5 rna, Hnrnpab rna, Mal rna, Pex19 rna, Srpr rna, Rnf4 rna, Olfr1163 rna, Traf2 rna, Bap1 rna, Aspa rna, Shisa5 rna, Acaca rna, Ddx50 rna, Olfr684 rna, Rbx1 rna, Coq6 rna, Dtnb rna, Eif4g1 rna, Morc2a rna, Opn5 rna, Anapc2 rna, Lrrc33 rna, Rabggtb rna, Pdia6 rna, Tcf3 rna, Glt8d1 rna, Wdr61 rna, Inhbb rna, Adnp2 rna, Ilf3 rna, Ubp1 rna, Ranbp3 rna, R3hdm1 rna, Mcm7 rna, Xrn2 rna, Hiat1 rna, Mcm4 rna, Pa2g4 rna, P2rx4 rna, Dand5 rna, Slc29a1 rna, Elovl1 rna, Ccna2 rna, Rbm38 rna, Dtymk rna, Appbp2 rna, ORF61 rna, Mef2d rna, Mkrn1 rna, Tkt rna, Ddx49 rna, Dgkz rna, Amy1 rna, Nat10 rna, Ankzf1 rna, Cabin1 rna, Ptp4a2 rna, Lactb2 rna, Pml rna, Imp3 rna, Polr2d rna, Bst2 rna, Emd rna, 2010204K13Rik rna, D4Wsu53e rna, Lrrc71 rna, Rcl1 rna, Arhgap23 rna, Ahcy rna, Bhlhe40 rna, Cyb5r1 rna, Bag3 rna, Ivns1abp rna, Lphn1 rna, Ak2 rna, Spcs3 rna, Tug1 rna, Nedd8 rna, B4galt1 rna, Pitpnm2 rna, 2410001C21Rik rna, Actc1 rna, Rasal1 rna, Rnf123 rna, TDPOZ1 rna, 1300001I01Rik rna, Xrcc6bp1 rna, Rer1 rna, Cyb5b rna, Pcnp rna, Stmn1 rna, Nup62 rna, Gna11 rna, Ncapd2 rna, Dpp7 rna, Vipas39 rna, Arfgap1 rna, Cd72 rna, Mll2 rna, Klhdc2 rna, Mll3 rna, Rmnd1 rna, 2810008D09Rik rna, Wdr77 rna, Slc35c2 rna, Tlk2 rna, Pdcd6 rna, Irf3 rna, Rgl2 rna, Rrnad1 rna, Clk1 rna, BC005624 rna, Zcchc17 rna, Fermt3 rna, Dync1li1 rna, Ing4 rna, Ace rna, Mettl22 rna, Tef rna, Dnaja3 rna, Pafah1b3 rna, Pdcd11 rna, Atp2a1 rna, Sall1 rna, Ctsa rna, Atg4d rna, Rbm6 rna, Slc25a12 rna, Psmb7 rna, Dctn2 rna, Ino80 rna, Chtop rna, Fbxl3 rna, Bmi1 rna, Csnk1d rna, Arl1 rna, Clcn4-2 rna, Tuba3a rna, Oxct1 rna, Trim25 rna, Tbc1d23 rna, Pnp rna, Mbtd1 rna, Trim11 rna, Akt3 rna, Kif1c rna, Prpsap1 rna, Smap2 rna, Larp1 rna, Olfr456 rna, Supt4h1 rna, Spata2 rna, Uhrf1bp1l rna, Sae1 rna). rna immunoprecipitation, B cell, spleen, PMID 23553835